Reactions recorded in ECMDB (Escherichia coli K-12 MG1655)

L-Threonine <=> Acetaldehyde + Glycine
L-Allothreonine => Acetaldehyde + Glycine
Adenosine triphosphate + L-Alanine + tRNA(Ala) <=> Adenosine monophosphate + Pyrophosphate + L-Alanyl-tRNA
L-Aspartic acid + Adenosine triphosphate <=> L-Aspartyl-4-phosphate + ADP
2 S-Adenosylmethionine + Reduced acceptor <=> S-Adenosylhomocysteine + 2 L-Methionine + 5'-Deoxyadenosine
Hydrogen ion + Malonyl-[acyl-carrier protein] + malonyl-CoA methyl ester => Carbon dioxide + Coenzyme A + 3 -Oxo-glutaryl-[acyl-carrier protein] methyl ester (PMID 21988831)
Deoxynucleoside triphosphate + DNA <=> Pyrophosphate
D-Lactic acid + NAD <=> Hydrogen ion + NADH + Pyruvic acid
O-Acetylserine + Hydrogen sulfide <=> Acetic acid + L-Cysteine + Hydrogen ion
Adenosine triphosphate + Guanosine triphosphate <=> Adenosine monophosphate + Guanosine 3'-diphosphate 5'-triphosphate + Hydrogen ion
N10-Formyl-THF + Glycineamideribotide <=> 5'-Phosphoribosyl-N-formylglycineamide + Hydrogen ion + Tetrahydrofolic acid
Adenosine triphosphate + Phosphoribosylformylglycineamidine <=> ADP + 5-Aminoimidazole ribonucleotide + 2 Hydrogen ion + Phosphate
Adenosine triphosphate + L-Proline + tRNA(Pro) <=> Adenosine monophosphate + Pyrophosphate + L-Prolyl-tRNA(Pro)
L-Aspartic acid + Adenosine triphosphate + tRNA(Asp) <=> Adenosine monophosphate + L-Aspartyl-tRNA(Asp) + Pyrophosphate
Dihydroxyacetone phosphate + Iminoaspartic acid <=> 2 Water + Phosphate + Quinolinic acid
Quinolinic acid + 2 Water + Phosphate <=> Iminoaspartic acid + Dihydroxyacetone phosphate
3 -oxo-cis-dodec-5-enoyl-[acyl-carrier protein] + Hydrogen ion + NADPH => (R)-3-hydroxy-cis-dodec-5-enoyl-[acyl-carrier protein] + NADP (PMID 21988831)
L-Aspartate-semialdehyde + Pyruvic acid => 2,3-Dihydrodipicolinic acid + Hydrogen ion + 2 Water
5-Amino-1-(5-phospho-D-ribosyl)imidazole-4-carboxylate + L-Aspartic acid + Adenosine triphosphate <=> SAICAR + ADP + Hydrogen ion + Phosphate
RX + Glutathione <=> Halide + R-S-Glutathione
1-Nitronaphthalene-7,8-oxide + Glutathione <=> 1-Nitro-7-hydroxy-8-glutathionyl-7,8-dihydronaphthalene
Oxygen + Pyridoxine 5'-phosphate => Hydrogen peroxide + Pyridoxal 5'-phosphate
Adenosine triphosphate + Glyceric acid <=> ADP + 3-Phospho-D-glycerate
Adenosine triphosphate + Glyceric acid => ADP + 3-Phospho-D-glycerate
dGTP + Water <=> Deoxyguanosine + Triphosphate
D-Lactic acid <=> Pyruvaldehyde + Water
dADP + Thioredoxin disulfide + Water <=> Thioredoxin + ADP
3 -oxo-cis-myristol-7-eoyl-[acyl-carrier protein] + Hydrogen ion + NADPH => (R)-3-hydroxy-cis-myristol-7-eoyl-[acyl-carrier protein] + NADP (PMID 21988831)
Water + N-Succinyl-L,L-2,6-diaminopimelate <=> Diaminopimelic acid + Succinic acid
Nitrite + Acceptor + Water <=> Nitrate + Reduced acceptor
Glucosamine 6-phosphate + Water <=> Fructose 6-phosphate + Ammonia
N1-(5-Phospho-a-D-ribosyl)-5,6-dimethylbenzimidazole + Water => Phosphate + N1-(alpha-D-ribosyl)-5,6-dimethyl-benzimidazole
Adenosyl cobinamide + Adenosine triphosphate => Adenosyl cobinamide phosphate + ADP + Hydrogen ion
Adenosyl cobinamide phosphate + Guanosine triphosphate + Hydrogen ion => Adenosylcobinamide-GDP + Pyrophosphate
Farnesyl pyrophosphate + Water + Heme => Heme O + Pyrophosphate
L-Serine <=> Pyruvic acid + Ammonia
L-Asparagine + Water <=> L-Aspartic acid + Ammonia
3 -oxo-cis-palm-9-eoyl-[acyl-carrier protein] + Hydrogen ion + NADPH => (R)-3-hydroxy-cis-palm-9-eoyl-[acyl-carrier protein] + NADP (PMID 21988831)
Glutathione + Water => Cysteinylglycine + L-Glutamate
4-Phospho-D-erythronate + NAD <=> Hydrogen ion + NADH + 2-Oxo-3-hydroxy-4-phosphobutanoic acid
Adenosine triphosphate + [Isocitrate dehydrogenase (NADP+)] <=> ADP + [Isocitrate dehydrogenase (NADP+)] phosphate
UDP-Glucose <=> Uridine diphosphategalactose
Adenosine phosphosulfate + Adenosine triphosphate <=> ADP + Hydrogen ion + Phosphoadenosine phosphosulfate
5-Thymidylic acid + Water => Phosphate + Thymidine
ADP + Hydrogen ion + Phosphoenolpyruvic acid <=> Adenosine triphosphate + Pyruvic acid
Tartronate semialdehyde + Hydrogen ion + NADH <=> Glyceric acid + NAD
Hydroxypyruvic acid <=> Tartronate semialdehyde
3 -oxo-cis-vacc-11-enoyl-[acyl-carrier protein] + Hydrogen ion + NADPH => (R)-3-hydroxy-cis-vacc-11-enoyl-[acyl-carrier protein] + NADP (PMID 21988831)
2 Glyoxylic acid + Hydrogen ion <=> Tartronate semialdehyde + Carbon dioxide
(S)-Ureidoglycolic acid + Water <=> Glyoxylic acid + 2 Ammonia + Carbon dioxide
Guanine + Water <=> Xanthine + Ammonia
Water + Hypoxanthine + NAD => Hydrogen ion + NADH + Xanthine
Water + NAD <=> Adenosine monophosphate + 2 Hydrogen ion + Nicotinamide ribotide + NMN
Guanine + Phosphoribosyl pyrophosphate => Guanosine monophosphate + Pyrophosphate
cis-Aconitic acid + Water <=> Isocitric acid
Citric acid <=> cis-Aconitic acid + Water
Acetyl-CoA + Water + Oxalacetic acid <=> Citric acid + Coenzyme A + Hydrogen ion
Succinic acid + FAD <=> FADH2 + Fumaric acid
3 -Oxodecanoyl-[acyl-carrier protein] + Hydrogen ion + NADPH <=> (R)-3-Hydroxydecanoyl-[acyl-carrier protein] + NADP (PMID 21988831)
Succinic acid + Acceptor <=> Fumaric acid + Reduced acceptor